Regulon: CtsR regulon
Organism: Lactobacillus salivarius subsp. salivarius UCC118
Source: RegPrecise 3
Regulator type: Transcription factor
Regulation mode: repressor
Size: 5 genes in 4 operons
Method: comparative genomics reconstruction; positions are relative to the first gene's start codon
Biological process: Heat shock response
Effector: Heat shock
Regulator family: CtsR
Regulator locus tag: LSL_0195
Regulog: CtsR - Lactobacillaceae

Regulated operons:
Operon clpP
  Site: TTAAATTTGACCATTATTGACCTT at -101 (score 6.3)
  clpP (LSL_1168): ATP-dependent Clp protease proteolytic subunit (EC 3.4.21.92)
Operon ctsR-clpC
  Site: AAAGTCAATGTAGGTCAAACCTAC at -42 (score -1)
  ctsR (LSL_0195): Stress and heat shock response transcriptional regulator CtsR, CtsR family
  clpC (LSL_0196): ATP-dependent Clp protease ATP-binding subunit ClpC
Operon clpB
  Site: AAGGTCAAACTTAGTCAAAGTTTA at -75 (score -1)
  clpB (LSL_0863): ATP-binding subunit of Clp protease and DnaK/DnaJ chaperones
Operon clpE
  Site: AAGGTCAAAGTTGGTCAAAATAAC at -57 (score -1.6)
  clpE (LSL_0386): ATP-dependent Clp protease, ATP-binding subunit ClpE
